Pathway figure: Riboflavin biosynthetic pathway (RFBP)
Paper: Biosynthesis, Regulation, and Biotechnological Production Strategies of Riboflavin (Vitamin B2) and Its Derivatives: A Review. Raziel Arturo Jiménez-Nava, et al. Pharmaceuticals (Basel). 2026 Mar;19(3). PMC13028884, F1
Automatic matches of the figure's words to Homo sapiens gene names (unchecked): CRISP1, RERE, MANF, ARFRP1, ANKRD2, MTG1

Caption: The riboflavin biosynthetic pathway (RFBP). GTP, guanosine triphosphate; DARPP, 2,5-diamino-6-ribosyl-amino-4(3H)-pyrimidinone 5′-phosphate; DArPP, 2,5-diamino-6-ribityl-amino-4(3H)-pyrimidinone 5′-phosphate; ARPP, 5-amino-6-ribosyl-amino-2,4(1H,3H)-pyrimidinedione 5′-phosphate; ArPP, 5-amino-6-ribityl-amino-2,4(1H,3H)-pyrimidinedione 5′-phosphate; ArP, 5-amino-6-ribityl-amino-2,4(1H,3H)-pyrimidinedione; Ru5P, ribulose-5-phosphate; DHBP, 3,4-dihydroxy-2-butanone-4-phosphate; DMRL, 6,7-dimethyl-8-ribityllumazine; AFRPP, 2-amino-5-formylamino-6-ribosylamino-4(3H)-pyrimidinone 5′-phosphate. In plants and eubacteria, the deamination reaction followed by the reduction reaction is shown in red; in archaea, yeasts, and filamentous fungi, the reduction reaction followed by the deamination reaction is shown in blue; and the alternative pathway described in several archaea and in Sinorhizobium meliloti is shown in green. The figure was constructed based on information from references [6,11,17,22,90,106]. All structures were generated using the PubChem database to ensure chemical accuracy and consistent graphical representation
